3alpha,12alpha-Dihydroxy-5beta-chol-6-enoate + 2 H+ <=> Deoxycholic acid
KEGG reaction R05836

Equation
3alpha,12alpha-Dihydroxy-5beta-chol-6-enoate + 2 H+ <=> Deoxycholic acid

Compounds
H+ (C00080, H)
Deoxycholic acid (C04483, C24H40O4)
3alpha,12alpha-Dihydroxy-5beta-chol-6-enoate (C11637, C24H38O4)

Substrate-product pairs
Deoxycholic acid / 3alpha,12alpha-Dihydroxy-5beta-chol-6-enoate (RC01608)

Comment
incomplete reaction
